Curated chemical-gene interactions, Comparative Toxicogenomics Database
Organism: Homo sapiens

The compound results in increased expression of mRNA:
- CYP2B6 (PMID 21315811)

Compound: FG 7142 (MeSH C035874)
